Caption: The effect of ischaemic preconditioning and its effectors on the signaling pathways of liver regeneration. TK: Tyrosine kinase; PKC: Protein kinase C; NF-κB: Nuclear factor-kappaB; IκBα: Inhibitory binding protein for NF-κB; ERK-1/2: Extracellular regulated kinases 1/2; HSPs: Heat shock proteins; NO: Nitric oxide; IL1-RA: Interleukin-1 receptor antagonist; HGF: Hepatocyte growth factor; ROS: Reactive oxygen species; PI 3K/Akt: Phosphatidylinositol 3-kinase/Akt-signal pathway; JNK: c-jun-NH2-terminal kinase; C-D1: Cyclin D1; IL-1: Interleukin-1; TGF-β: Transforming growth factor-β.
Paper: Role of ischaemic preconditioning in liver regeneration following major liver resection and transplantation. D Gomez, et al. World J Gastroenterol. 2007 Feb 7;13(5):657-670. PMC4065997, F3
Pathway figure: Effect of ischaemic preconditioning and its effectors on the signaling pathways of liver regeneration
